MNXR133232: deacetoxycephalosporin-C synthase

Reaction: CO2 (MNXM13) + Phenylacetyl-7-aminodeacetoxy cephalosporanic acid (MNXM163553) + pentanoate (MNXM3382) + H2O (WATER) = penicillin G (MNXM1812) + 2-oxohexanoate (MNXM3161) + O2 (MNXM735438)
Not balanced or not checked.
EC numbers: 1.14.20.1 (deacetoxycephalosporin-C synthase)

The same reaction in each source database:
- SABIO-RK 7155: O2 + 2-Oxohexanoate + Penicillin G = H2O + CO2 + Pentanoate + Phenylacetyl-7-aminodeacetoxy cephalosporanic acid
